Rpl23: innate immunity interactions
Curated in InnateDB. Organism: Mus musculus.

- Eed interacts with Rpl23 (physical association). coimmunoprecipitation, stem cell, embryo, PMID 24457600; affinity chromatography technology, PMID 24457600